ADH7 (SGD:S000000702)
GO-CAM causal activity model. Organism: Saccharomyces cerevisiae S288C.

Annotated activities:
- ADH7 has alcohol dehydrogenase (NADP+) activity; input cinnamyl alcohol [PMID 12423374]
- ADH7 acts in response to furfural [PMID 19854918]
- ADH7 has zinc ion binding [PMID 30358795]
Other statements:
- ADH7 has no recorded location [GO_REF:0000015]